Gene list: WELLMER_CPPEL_AP2_OLIGONUCLEOTIDE_DN
Species: Arabidopsis thaliana
Database: PlantGSEA
Description: Down-regulated carpel-expressed genes that were used to enhance the prediction of carpel-specific transcripts by ap2 in the predictions of array elements of the oligonucleotide array representing floral organ-expressed transcripts are summarized. (Table S12 PubmedID:15100403)

We have compared the gene expression profiles of inflorescences of the floral homeotic mutants apetala1, apetala2, apetala3, pistillata, and agamous with that of wild-type plants using a flower-specific cDNA microarray and a whole genome oligonucleotide array. By combining the Data sets from the individual mutant/wild type comparisons, we were able to identify a large number of genes that are, within flowers, predicted to be specifically or at least predominantly expressed in one type of floral organ. We have analyzed the expression patterns of several of these genes by in situ hybridization and found that they match the predictions that were made based on the microarray experiments. Moreover, genes with known floral organ¨Cspecific expression patterns were correctly assigned by our analysis. The vast majority of the identified transcripts are found in stamens or carpels, whereas few genes are predicted to be expressed specifically or predominantly in sepals or petals. These findings indicate that spatially limited expression of a large number of genes is part of flower development and that its extent differs significantly between the reproductive organs and the organs of the perianth.
Authors: Liming Lai and Xijin Ge
Collection: Literature

Genes (109):
A/N-InvD, ABCB11, ALDH7B4, ARI14, ASL1, AT1G03940, AT1G20790, AT1G23510, AT1G29460, AT1G33170, AT1G42470, AT1G54450, AT1G65240, AT1G65500, AT1G66060, AT1G74490, AT2G03000, AT2G03290, AT2G15780, AT2G17660, AT2G24580, AT2G34700, AT2G36110, AT2G39540, AT2G41380,
AT2G41780, AT2G45290, AT3G05440, AT3G14530, AT3G19230, AT3G24510, AT3G24790, AT3G25080, AT3G25580, AT3G28560, AT3G28570, AT3G53370, AT3G58000, AT4G05590, AT4G16190, AT4G20860, AT4G23350, AT4G26350, AT4G28150, AT4G32110, AT4G36770, AT5G02700, AT5G02730, AT5G05640, AT5G08090,
AT5G08600, AT5G14990, AT5G23820, AT5G25950, AT5G38130, AT5G45910, AT5G46960, AT5G54560, AT5G55950, AT5G59530, AT5G60000, AT5G61120, AT5G61710, AT5G63350, AT5G64110, BG5, CESA9, ChlAKR, CHX15, CK1, CYP96A4, DXPS1, EDF3, FAR8, FUT2,
G18F, GAUT12, GLY3, GPAT1, INO, INT4, ISU3, JP630, LBD22, LOG3, LTI65, MSRB9, NAC080, NF-YC6, NMT1, NRT1:2, OCT3, PCR2, PPDK, PR5, PUB23, PUM8, PUM9, RAX2, RBOH F,
SBT4.12, SFH3, SK5, SK6, STP4, SUC5, SYP124, TAT7, TPPG
